Automatic matches of the figure's words to Homo sapiens gene names (unchecked): PTH, INS, VDR, CA1, MT-CO2, BAX

Caption: Vitamin D signaling via vitamin D receptor (VDR) and retinoid X receptor (RXR) regulates the transcription of numerous genes involved in carcinogenesis through effects on inflammation, cell proliferation, differentiation, apoptosis and angiogenesis. Elevated intracellular calcium, together with diacyl glycerol (DAG), results in the activation of protein kinase C (PKC) that can inhibit cell proliferation and promote differentiation through multiple downstream signals. CaR signaling may also inhibit cell proliferation through inactivation of the β-catenin pathway. Vitamin D is an essential regulator of calcium homeostasis through the negative feedback system involving parathyroid hormone (PTH). The secretion of PTH is enhanced as circulating calcium concentration decreases, resulting in increased synthesis of 1,25(OH)2D3. Elevated 1,25(OH)2D3 in turn promotes calcium absorption in the intestine and calcium release from bone, which suppresses PTH production.
Paper: Nutrients, Foods, and Colorectal Cancer Prevention. Mingyang Song, et al. Gastroenterology. ;148(6):1244-1260.e16. PMC4409470, F2
Pathway figure: Nutrients, Foods, and Colorectal Cancer Prevention
